Compound: Benzoyl isothiocyanate
KEGG compound C20170

## Properties
Formula: C8H5NOS
Exact mass: 163.0092
Mol weight: 163.20

## Cross-references
CAS: 532-55-8
PubChem: 163311913
